Integration of viral DNA into host genomic DNA

Organism: Homo sapiens
Source: Reactome R-HSA-175567; GO: establishment of integrated proviral latency (GO:0075713)

Parent pathway: Integration of provirus

Following nuclear entry, the viral preintegration complex (PIC) must select a site for integration in a host cell chromosome, and then carry out the chemical steps of the reaction.
At the chromosomal level, HIV has been found to favor active transcription units for integration. Subsequent studies established that the cellular PSIP1/LEDGF/p75 protein is important in this reaction. PSIP1/LEDGF/p75 binds tightly to HIV integrase, and also to chromatin. Knocking down PSIP1/LEDGF/p75 in cells resulted in several perturbations of integration targeting in vivo, including reduced integration in transcription units. Thus PSIP1/LEDGF/p75 has been hypothesized to act as a tethering factor that dictates at least in part the placement of HIV integration sites.
The integration target DNA is also expected to be coated with nucleosomes. Tests of integration into mononucleosomes in vitro have shown that wrapping integration target DNA actually boosts integration activity. Kinked positions on the DNA gyre are particularly favored for integration.
Integration does not take place at a unique sequence in the integration target DNA (i.e. it is not like a restriction enzyme). However, favored and disfavored primary sequences can be detected when many integration sites are aligned. Synthesis and testing of favored HIV integration sites showed that they were favored for integration by PICs in vitro.
After a target DNA is bound, the integration reactions take place via a single-step transesterification.
Integration of both ends of the viral DNA, followed by melting of the target DNA segments between the points of joining, yields single stranded gaps at each host-virus DNA junction, and a two base overhang derived from the viral DNA. The manner by which this intermediate is subsequently repaired to yield the fully integrated provirus is unclear. For many parasitic DNA replication reactions, the parasite carries out reaction steps only up to a point that the host cannot easily reverse, forcing the host to complete the job (Bushman 2001; Craig et al. 2002). For retroviral integration, it is reasonable to infer that host DNA repair enzymes complete provirus formation. DNA gap repair enzymes are known to be involved in a variety of DNA repair pathways, so their recruitment to gaps at host-virus DNA junctions is readily envisioned. Consistent with this, known gap repair enzymes have been shown to act on model host-virus DNA junctions in vitro (Yoder and Bushman, 2000).
PMID: 9188609, 16175173, 16482214, 8041787, 16291214

Steps in order:

1. Target DNA binding
How the PIC finds favored sites on target DNA has not been fully clarified. Active genes are favored for integration, and favored sequences at the site of integration also influence the reaction. Studies of cells depeleted in PSIP1/LEDGF/p75 suggest that this protein acts as a tethering factor binding HIV PICs near integration target DNA. Access of PICs to sites on chromosomes may be significant, since centromeric alphoid repeats are disfavored for integration, perhaps due to wrapping in compact centromeric heterochromatin. Nucleosomes bound to the integration template also affect target site selection and integration complex binding.
Reaction: Host genomic DNA + IN bound to sticky 3' ends of viral DNA in PIC -> viral PIC proteins + IN:viral DNA bound to host genomic DNA with staggered ends
Location: nucleoplasm
Where:
  IN bound to sticky 3' ends of viral DNA in PIC = complex of VIF (P69723) protein, p6 protein, HMGA1, IN bound to sticky 3' ends of viral DNA, VPR (P69726) protein, PSIP1, MA, BANF1, VPU (P05919) protein, REV (P04618) protein
  p6 protein = any of p6 (P04591) (gag), p6 (P04585) (gag-pol)
  IN bound to sticky 3' ends of viral DNA = complex of viral DNA with 3' sticky ends, 2 IN (Integrase) (P04585) protein (gag-pol)
  viral DNA with 3' sticky ends = complex of viral plus strand DNA with sticky 3' end, viral minus strand DNA with sticky 3' end
  MA = any of MA (P04591) protein (gag), MA (P04585) protein (gag-pol)
  viral PIC proteins = complex of VIF (P69723) protein, p6 protein, HMGA1, VPR (P69726) protein, PSIP1, MA, BANF1, VPU (P05919) protein, REV (P04618) protein
  IN:viral DNA bound to host genomic DNA with staggered ends = complex of genomic DNA with staggered 5' ends, IN bound to sticky 3' ends of viral DNA
PMID: 16175173, 16311605, 16260736, 9557688, 16291214, 15677323, 15802467, 12202041, 1760846, 15314653
Follows, from another pathway: Import of PIC to the Host Nucleus (in Integration of provirus)
Next: step 2

2. Transesterification to connect viral DNA 3' ends to host DNA 5' ends
The first chemical step of integration involves a single step transesterification, in which the recessed 3' hydroxyl of the viral DNA becomes covalently joined to a protruding 5' end in the target DNA. This step at the same time cleaves the target DNA.
Reaction: IN:viral DNA bound to host genomic DNA with staggered ends -> Integration intermediate
Location: nucleoplasm
Enzyme or catalyst: IN:viral DNA bound to host genomic DNA with staggered ends, integrase activity (active unit: IN (Integrase) (P04585) protein (gag-pol))
Where:
  Integration intermediate = complex of genomic DNA with staggered 5' ends, IN:viral DNA bound to host genomic DNA
  IN:viral DNA bound to host genomic DNA = complex of Host genomic DNA, IN bound to sticky 3' ends of viral DNA
PMID: 15308744, 1329090, 1317268, 12407101, 16260736, 9557688, 1310932, 15677323, 7956067, 8883604
Next: step 3

3. Gap repair completes provirus integration
The mechanism by which the integration reaction is completed has not been fully clarified. Unfolding of the integration intermediate resulting from the IN-catalyzed transesterification produces a branched DNA molecule. Denaturation of the host DNA between the points of joining produces DNA gaps at each host-virus DNA junction. How these gaps are repaired is unclear. Well studied host cell gap repair enzymes can carry out this repair step on model virus-host DNA junctions in vitro, providing candidate enzymes. However, efforts to show importance in vivo are complicated by the fact that the functions are either redundant or lethal when mutated.
Because the strand transfer complex formed at the completion of integration is quite stable, there may be a requirement for a disassembly step to remove integrase and potentially other proteins to allow access of the gap repair machinery.
In order to complete the last stages of integration, the viral proteins must be removed, and the gaps at the host virus DNA junctions repaired. The sequence in which the dissembly of PIC occus is not yet understood.
Reaction: Integration intermediate -> 2 IN (Integrase) (P04585) protein (gag-pol) + provirus
Location: nucleoplasm
Where:
  provirus = complex of Host genomic DNA, linear duplex viral DNA
  linear duplex viral DNA = complex of viral plus strand DNA (full-length), viral minus strand DNA (full-length)
PMID: 16175173, 16291214, 1760846

Genes (3): BANF1, HMGA1, PSIP1
HIV-1 M:B_HXB2R genes: gag, gag-pol, rev, vif, vpr, vpu